aminopeptidase
KEGG ortholog K19689
Symbol: ampS, pepS, ampT
EC: 3.4.11.-

Functional classification
KEGG Orthology (KO) > Brite Hierarchies > Protein families: metabolism > Peptidases and inhibitors
Peptidases and inhibitors > Metallo peptidases > Family M29: aminopeptidase T family

Genes in model organisms
Bacillus subtilis subsp. subtilis 168: ampS

Cross-references
COG: COG2309

References
Odintsov SG et al. Substrate access to the active sites in aminopeptidase T, a representative of a new metallopeptidase clan. J Mol Biol 354:403-12 (2005) doi:10.1016/j.jmb.2005.09.042
Fernandez-Espla MD and Rul F. PepS from Streptococcus thermophilus. A new member of the aminopeptidase T family of thermophilic bacteria. Eur J Biochem 263:502-10 (1999) doi:10.1046/j.1432-1327.1999.00528.x
Odintsov SG et al. Staphylococcus aureus aminopeptidase S is a founding member of a new peptidase clan. J Biol Chem 280:27792-9 (2005) doi:10.1074/jbc.M502023200
